Pacsin1 (MGI:MGI:1345181)
GO-CAM causal activity model. Organism: Mus musculus.

Annotated activities:
- Pacsin1 has cytoskeletal protein binding [direct assay: PMID 11082044]
- Pacsin1 acts causally upstream of or within negative regulation of endocytosis [direct assay: PMID 11082044]
- Pacsin1 acts causally upstream of or within signal transduction [author statement supported by traceable reference: PMID 9746365]
- Pacsin1 has protein binding; input Pacsin1 [physical interaction: PMID 11082044]
- Pacsin1 has protein binding; input Wasl [physical interaction: PMID 11082044]
- Pacsin1 has protein binding; input Pacsin2 [physical interaction: PMID 11082044]
- Pacsin1 has protein binding; input Pacsin3 [physical interaction: PMID 11082044]
Other statements:
- Pacsin1 (located in COPI-coated vesicle) [direct assay: PMID 9746365]
- Pacsin1 (located in cytoplasm) [direct assay: PMID 11082044]
- Pacsin1 (located in not trans-Golgi network) [direct assay: PMID 11082044]